EC 2.7.7.15: choline-phosphate cytidylyltransferase (BRENDA) (part 1 of 3)
Synonyms: CCT, CCT-alpha, CCT1, CCT2, CCTalpha, CCTalpha236, CCTbeta2, CCTbeta3, CDP-choline pyrophosphorylase, CDP-choline synthetase, choline phosphate cytidylyltransferase, choline-phosphate cytidylyltransferase A, CTalpha, CTbeta2, CTP-phosphocholine cytidylyltransferase, CTP:cholinephosphate cytidylyltransferase, CTP:phosphocholine cytidylyltransferase, CTP:phosphocholine cytidylyltransferase alpha, CTP:phosphocholine cytidylyltransferase alpha-isoform, CTP:phosphocholine cytidylyltransferase beta2, CTP:phosphocholine cytidylyltransferase-alpha, CTP:phosphocholine cytidylyltransferase-beta2, CTP:phosphocholine cytidylyltransferase::, CTP:phosphocholine cytidylyltranspherase alpha, CTP:phosphorylcholine cytidylyltransferase, CTP:phosphorylcholine cytidylyltransferase CCT1, CTP:phosphorylcholine cytidylyltransferase CCT2, cytidine diphosphocholine pyrophosphorylase, cytidylyltransferase, cytidylyltransferase, choline phosphate, More, phosphocholine cytidylyltransferase, phosphocholine cytidylyltransferase alpha, phosphorylcholine cytidylyltransferase, phosphorylcholine transferase, phosphorylcholine:CTP cytidylyltransferase
BRENDA pathways: phosphatidylethanolamine bioynthesis
KEGG pathways: Glycerophospholipid metabolism; Phosphonate and phosphinate metabolism
MetaCyc pathways: cell-surface glycoconjugate-linked phosphocholine biosynthesis; choline biosynthesis III; phosphatidylcholine biosynthesis I; phosphatidylcholine biosynthesis II; phosphatidylethanolamine biosynthesis II; plasmalogen biosynthesis I (aerobic); type IV lipoteichoic acid biosynthesis (S. pneumoniae)

Weinhold, P.A.; Feldman, D.A. Choline-phosphate cytidylyltransferase (1992), Methods Enzymol., 209, 248-258.
Organisms: Rattus norvegicus
Substrates and products: CTP + choline phosphate -> diphosphate + CDPcholine
Inhibitors (-): 4-chloromercuribenzoate (80% inhibition at 0.0006 mM); 5,5'-dithiobis(2-nitrobenzoate); N-ethylmaleimide (80% inhibition at 1.5 mM; CTP and phosphocholine protect); phosphate (maximal inhibition of 60% at 120 mM); Sphingolipids (reversed by activating phospholipids)
KM: 0.22 mM for CTP (pH 7, 37°C); 0.24 mM for phosphocholine (pH 7, 37°C)
Specific activity: 47.5 µmol/min/mg
Localisation: cytosol; membrane
Source tissue: liver
Subunits: dimer (2 * 44500, SDS-PAGE)
Molecular weight: 44500 Da (2 * 44500, SDS-PAGE); 97000 Da (gel filtration, glycerol density gradient centrifugation)
pH optimum: 7
Temperature optimum: 37 °C (assay at)
Stability: removal of detergents leads to rapid loss of activity and self-aggregation, high tendency to bind to glass and plastic surfaces even in the presence of detergents
Storage: -70°C, 50 mM Tris-HCl, 150 mM NaCl, 1.0 mM EDTA, 2.0 mM DTT, 0.025% NaN3, pH 7.4, 0.03% Triton X-100, 200 mM phosphate, stable for several months; 4°C, 20% loss of activity per day

Vance, D.E.; Pelech, S.D.; Choy, P.C. CTP:phosphocholine cytidylyltransferase from rat liver (1981), Methods Enzymol., 71, 576-581.
Organisms: Rattus norvegicus
Substrates and products: CTP + choline phosphate -> diphosphate + CDPcholine
KM: 0.004 mM for diphosphate (pH 6.5, 37°C, L-form of enzyme); 0.17 mM for phosphocholine (pH 6.5, 37°C, L-form of enzyme); 0.21 mM for CTP (CDPcholine, pH 6.5, 37°C, L-form of enzyme); 0.64 mM for CDPcholine (pH 6.5, 37°C, H-form of enzyme)
Localisation: cytosol
Source tissue: liver
Molecular weight: 200000 Da (L-form of enzyme, gel filtration, aggregates in the cytosol to form high molecular weight species (H-form) with a median value of 1200000)
pH optimum: 6
Temperature optimum: 37 °C (assay at)

Price-Jones, M.J.; Harwood, J.L. Purification and properties of CTP:cholinephosphate cytidylyltransferase from pea (Pisum sativum L.) (1985), Biochem. Soc. Trans., 13, 1243-1245.
Organisms: Pisum sativum
Natural substrates and products: CTP + choline phosphate -> diphosphate + CDPcholine (rate limiting step in synthesis of phosphatidylcholine)
Substrates and products: CTP + choline phosphate -> diphosphate + CDPcholine
Metals and ions: Mg2+ (required)
Inhibitors (-): no inhibition by phosphorylethanolamine
KM: 0.55 mM for CTP (pH 7); 2.1 mM for phosphorylcholine (pH 7)
Specific activity: 0.1096 µmol/min/mg
Source tissue: stem
Subunits: x * 56000, SDS-PAGE
Molecular weight: 56000 Da (x * 56000, SDS-PAGE)
pH optimum: 7-7.5; 7.5

Hunt, A.N.; Postle, A.D. Dye-affinity chromatography of CTP:cholinephosphate cytidylyltransferase (1986), Biochem. Soc. Trans., 14, 1279-1281.
Organisms: Homo sapiens
Substrates and products: CTP + choline phosphate -> diphosphate + CDPcholine
Inhibitors (-): Blue H-B (40% inhibition); Blue MX-R (22% inhibition); Green H-4G (85% inhibition); Levafix E-5BNA (40% inhibition); Turquoise H-A (40% inhibition); Turquoise MX-G (85% inhibition)
Source tissue: fibroblast (fetal lung-derived)
Purification: dye-affinity chromatography with Green H-4G-Sepharose CL4B

Mages, F.; Rey, C.; Fonlupt, P.; Pacheco, H. Kinetic and biochemical properties of CTP:choline-phosphate cytidylyltransferase from the rat brain (1988), Eur. J. Biochem., 178, 367-372.
Organisms: Rattus norvegicus
Reaction and mechanism: CTP + phosphocholine = diphosphate + CDP-choline (random mechanism)
Natural substrates and products: CTP + choline phosphate -> diphosphate + CDPcholine (rate limiting step in synthesis of phosphatidylcholine)
Substrates and products: CTP + choline phosphate -> diphosphate + CDPcholine
Metals and ions: Mg2+ (required); Mg2+ (2-20 mM)
Activators (+): fatty acids (activity slightly enhanced by addition of saturated fatty acids, markedly increased by addition of unsaturated fatty acids regardless of chain length and number of double bonds)
Inhibitors (-): CDPcholine (competitive to choline phosphate)
Ki: 0.09 mM for CDPcholine (pH 7.4, 37°C)
KM: 0.3 mM for choline phosphate (pH 7.4, 37°C); 10 mM for CTP (pH 7.4, 37°C)
Localisation: cytosol; microsome
Source tissue: brain
pH optimum: 7

Weinhold, P.A.; Rounsifer, M.E.; Feldman, D.A. The purification and characterization of CTP:phosphorylcholine cytidylyltransferase from rat liver (1986), J. Biol. Chem., 261, 5104-5110.
Organisms: Rattus norvegicus
Substrates and products: CTP + choline phosphate -> diphosphate + CDPcholine
Inhibitors (-): 4-chloromercuribenzoate; 5,5'-dithiobis(2-nitrobenzoate); Ca2+; Mn2+; no inhibition by ATP; no inhibition by CDP; no inhibition by CMP; N-ethylmaleimide (CTP and phosphocholine protect); phosphate (maximal inhibition of 60% at 120 mM); Zn2+
KM: 0.14 mM for phosphorylcholine (pH 7.5); 0.29 mM for CTP (pH 7.5)
Specific activity: 12.25 µmol/min/mg
Localisation: cytosol
Source tissue: liver
Subunits: tetramer (2 * 39000 + 2 * 48000, SDS-PAGE)
Molecular weight: 39000 Da (2 * 39000 + 2 * 48000, SDS-PAGE); 48000 Da (2 * 39000 + 2 * 48000, SDS-PAGE)
pH range: 6-8 (pH 6: about 80% of activity maximum, pH 8: about 60% of activity maximum)
Storage: -70°C, stable in presence of Triton X-100 and 0.2 M potassium phosphate

Feldman, D.A.; Weinhold, P.A. CTP:phosphorylcholine cytidylyltransferase from rat liver. Isolation and characterization of the catalytic subunit (1987), J. Biol. Chem., 262, 9075-9081.
Organisms: Rattus norvegicus
Substrates and products: CTP + choline phosphate -> diphosphate + CDPcholine
KM: 0.22 mM for CTP (catalytic subunit); 0.22 mM for phosphorylcholine (catalytic subunit)
kcat: 33.3 s-1 for CTP (with choline phosphate, 45000 MW protein)
Localisation: microsome
Source tissue: liver
Subunits: x * 45000, catalytic subunit + x * 38000, functional role of this subunit not documented, SDS-PAGE
Molecular weight: 38000 Da (x * 45000, catalytic subunit + x * 38000, functional role of this subunit not documented, SDS-PAGE); 45000 Da (x * 45000, catalytic subunit + x * 38000, functional role of this subunit not documented, SDS-PAGE)

Cornell, R. Chemical cross-linking reveals a dimeric structure for CTP:phosphocholine cytidylyltransferase (1989), J. Biol. Chem., 264, 9077-9082.
Organisms: Rattus norvegicus
Substrates and products: CTP + choline phosphate -> diphosphate + CDPcholine
Activators (+): dithiothreitol (20 mM)
Source tissue: liver
Subunits: dimer (2 * 42000, SDS-PAGE, if bound to a detergent micelle or membrane vesicle the purified native enzyme is a dimer composed of two noncovalently linked 42000 MW subunits, in the absence of a membrane or micelle, the dimers self-aggregate in a reversible manner)
Molecular weight: 42000 Da (2 * 42000, SDS-PAGE, if bound to a detergent micelle or membrane vesicle the purified native enzyme is a dimer composed of two noncovalently linked 42000 MW subunits, in the absence of a membrane or micelle, the dimers self-aggregate in a reversible manner); 840000 Da (native PAGE)

Choy, P.C.; Lim, P.H.; Vance, D.E. Purification and characterization of CTP: cholinephosphate cytidylytransferase from rat liver cytosol (1977), J. Biol. Chem., 252, 7673-7677.
Organisms: Rattus norvegicus
Substrates and products: CTP + choline phosphate <=> diphosphate + CDPcholine (highly specific for phosphocholine)
KM: 0.004 mM for diphosphate (L-form, pH 6.4, 37°C); 0.007 mM for diphosphate (H-form, pH 6.4, 37°C); 0.167 mM for choline phosphate (L-form, pH 6.4, 37°C); 0.18 mM for choline phosphate (H-form, pH 6.4, 37°C); 0.208 mM for CTP (L-form, pH 6.4, 37°C); 0.21 mM for CDPcholine (L-form, pH 6.4, 37°C); 0.296 mM for CTP (H-form, pH 6.4, 37°C); 0.64 mM for CDPcholine (H-form, pH 6.4, 37°C)
Specific activity: 0.106 µmol/min/mg
Localisation: cytosol
Source tissue: liver
Molecular weight: 200000 Da (L-form of enzyme, gel filtration, aggregates in the cytosol to form high molecular weight species (H-form) with a median value of 1200000)
pH optimum: 7
Stability: freezing and thawing once causes more than 90% loss of activity; purified enzyme is unstable in presence of DTT. CTP-Mg2+ or bovine serum albumin do not significantly stabilize the enzyme
Purification: affinity chromatography, 2 forms: L-form and H-form, L-form: major species in fresh cytosol, H-form: consists of multiple copies of L-form

Choy, P.C.; Vance, D.E. Lipid requirements for activation of CTP:phosphocholine cytidylyltransferase from rat liver (1978), J. Biol. Chem., 253, 5163-5167.
Organisms: Rattus norvegicus
Substrates and products: CTP + choline phosphate -> diphosphate + CDPcholine
Inhibitors (-): lysophosphatidylcholine (99% inhibition of L-form, only partial inhibition of H-form); Sn-3-Lysophosphatidylcholine; Triton X-100
Specific activity: 0.00296 µmol/min/mg (L-form); 0.025 µmol/min/mg (H-form)
Source tissue: liver
Storage: 4°C, increase of activity in fresh cytosol obtained by storage is due to an increase of lysophosphatidylethanolamine and a decrease in phosphatidylethanolamine

Wang, X.; Moore, T.S. Partial purification and characterization of CTP:cholinephosphate cytidylyltransferase from castor bean endosperm (1989), Arch. Biochem. Biophys., 274, 338-347.
Organisms: Ricinus communis
Protein: castor bean, L- var. Hale
Substrates and products: CTP + choline phosphate -> diphosphate + CDPcholine
Metals and ions: Ca2+; Mg2+ (required); Mg2+ (optimum concentration around 2 mM)
Inhibitors (-): ATP (extent of inhibition is dependent on preincubation time, temperature and Mg2+ and Ca2+ concentration); phosphate (50% loss of activity at 10 mM)
KM: 0.37 mM for CTP (pH 7.6, 30°C); 1.1 mM for choline phosphate (pH 7.6, 30°C)
Specific activity: 0.6024 µmol/min/mg
Source tissue: endosperm (postgermination)
pH optimum: 6.3 (assay at); 7-9
Temperature optimum: 35 °C
Storage: -20°C, stable for more than 1 month in presence of 20% glycerol; 4°C, 30% loss of activity after 1 week

Choy, P.C.; Vance, D.E. Purification of cholinephosphate cytidylyltransferase from rat liver by affinity chromatography (1976), Biochem. Biophys. Res. Commun., 72, 714-719.
Organisms: Rattus norvegicus
Substrates and products: CTP + choline phosphate -> diphosphate + CDPcholine
Specific activity: 0.612 µmol/min/mg
Localisation: cytosol
Source tissue: liver
Temperature optimum: 37 °C (assay at)
Stability: instability of the highly purified enzyme is partially overcome by addition of 1 mM DTT and 1% bovine serum albumin or 0.5 mM CTP and 2.5 mM magnesium acetate
Storage: 0°C, 80% loss of activity after 6 days
Purification: rapid purification method, 687fold purification

Wang, X.; Moore, T.S. Phosphatidylylcholine biosynthesis in castor bean endosperm. Purification and properties of cytidine 5'-triphosphate:choline-phosphate cytidylyltransferase (1990), Plant Physiol., 93, 250-255.
Organisms: Ricinus communis
Protein: castor bean, L- var. Hale
Natural substrates and products: CTP + choline phosphate -> diphosphate + CDPcholine (catalyzes a major rate-limiting step in the biosynthesis of phosphocholine)
Substrates and products: CTP + choline phosphate -> diphosphate + CDPcholine; CTP + phosphomonomethylethanolamine -> diphosphate + CDPmethylethanolamine; no substrates: ethanolamine phosphate and phosphodimethylethanolamine
Inhibitors (-): ATP (inhibition after preincubation with 3 mM ATP for 20 min); no inhibition by ATP
KM: 0.2 mM for CTP (pH 7.5); 0.37 mM for choline phosphate (pH 7.5)
Specific activity: 1.518 µmol/min/mg
Source tissue: endosperm
Subunits: tetramer (4 * 40000, SDS-PAGE)
Molecular weight: 40000 Da (4 * 40000, SDS-PAGE); 155000 Da (gel filtration)
pH optimum: 7-7.5; 7.5
Stability: Unstable at low protein concentration
Storage: -20°C, enzyme concentrated to a small volume, 50% glycerol, 20% loss of activity after 2 weeks

Weinhold, P.A.; Rounsifer, M.E.; Charles, L.; Feldman, D.A. Characterization of cytosolic forms of CTP:choline-phosphate cytidylyltransferase in lung, isolated alveolar type II cells, A549 cell and Hep G2 cells (1989), Biochim. Biophys. Acta, 1006, 299-310.
Organisms: Homo sapiens, Rattus norvegicus
Natural substrates and products: H-form is the active form of enzyme in cytoplasm [Rattus norvegicus]; change in relative distribution of H-form and L-form in cytosol may be important in the regulation of phosphatidylcholine synthesis [Rattus norvegicus]
Substrates and products: CTP + choline phosphate -> diphosphate + CDPcholine [Homo sapiens, Rattus norvegicus]
Localisation: cytosol [Rattus norvegicus]
Source tissue: A-549 cell [Homo sapiens]; alveolar cell (type II cell, L- and H-form) [Rattus norvegicus]; Hep-G2 cell (L-form and H-form) [Homo sapiens]; liver [Homo sapiens, Rattus norvegicus]; lung [Homo sapiens]; lung (L-form and H-form) [Rattus norvegicus]
Post-translational modification: lipoprotein (H-form appears to be a lipoprotein consisting of an apoprotein i.e. L-form dimer of 45000 MW subunits complexed with lipids) [Rattus norvegicus]; lipoprotein (H-form of enzyme) [Rattus norvegicus]; lipoprotein (phosphatidylinositol is present in the H-form isolated from Hep G2 cells) [Rattus norvegicus]
Subunits: dimer (2 * 45000, Hep G2 cells, L-form of enzyme, SDS-PAGE) [Rattus norvegicus]
Molecular weight: 45000 Da (2 * 45000, Hep G2 cells, L-form of enzyme, SDS-PAGE) [Rattus norvegicus]; 284000 Da (Hep G2 cells, H-form of enzyme, glycerol density gradient centrifugation) [Rattus norvegicus]

Sohal, P.S.; Cornell, R.B. Sphingosine inhibits the activity of rat liver CTP:phosphocholine cytidylyltransferase (1990), J. Biol. Chem., 265, 11746-11750.
Organisms: Rattus norvegicus
Substrates and products: CTP + choline phosphate -> diphosphate + CDPcholine
Inhibitors (-): Lysosphingolipids (reversible); sphingosine (50% inhibition, reversible)
Source tissue: liver
Temperature optimum: 37 °C (assay at)

Johnson, J.E.; Kalmar, G.B.; Sohal, P.S.; Walkey, C.J.; Yamashita, S.; Cornell, R.B. Comparison of the lipid regulation of yeast and rat CTP:phosphocholine cytidylyltransferase expressed in COS cells (1992), Biochem. J., 285, 815-820.
Organisms: Rattus norvegicus, Saccharomyces cerevisiae
Protein: overexpressed in CHO cells [Rattus norvegicus, Saccharomyces cerevisiae]
Natural substrates and products: comparison of lipid regulation of yeast and rat enzyme [Rattus norvegicus, Saccharomyces cerevisiae]
Substrates and products: CTP + choline phosphate -> diphosphate + CDPcholine [Rattus norvegicus, Saccharomyces cerevisiae]
Localisation: cytosol [Rattus norvegicus, Saccharomyces cerevisiae]
Source tissue: kidney cell line (COS cell) [Rattus norvegicus, Saccharomyces cerevisiae]

Feldman, D.A.; Rounsifer, M.E.; Charles, L.; Weinhold, P.A. CTP:phosphocholine cytidylyltransferase in rat lung: relationship between cytosolic and membrane forms (1990), Biochim. Biophys. Acta, 1045, 49-57.
Organisms: Rattus norvegicus
Natural substrates and products: active lipoprotein form, i.e. H-form, is the membrane-associated form of the enzyme in adult lung
Substrates and products: CTP + choline phosphate -> diphosphate + CDPcholine
Localisation: cytosol; microsome (L-form binds to microsomal membrane, is formed in to H-form and H-form is released from membrane)
Source tissue: lung
Post-translational modification: lipoprotein (H-form of enzyme)

Weinhold, P.A.; Charles, L.G.; Feldman, D.A. Microsomal CTP:choline phosphate cytidylyltransferase: kinetic mechanism of fatty acid stimulation (1991), Biochim. Biophys. Acta, 1086, 57-62.
Organisms: Rattus norvegicus
Substrates and products: CTP + choline phosphate -> diphosphate + CDPcholine
KM: 0.27 mM for CTP (H-form with 0.122 mM oleate, pH 7, 37°C); 0.33 mM for CTP (microsomal form with 0.122 mM oleate, pH 7, 37°C); 0.52 mM for choline phosphate (pH 7, 37°C); 0.99 mM for CTP (microsomal form without oleate, pH 7, 37°C); 1.04 mM for CTP (H-form without oleate, pH 7, 37°C)
Localisation: membrane
Source tissue: lung

Jamil, H.; Vance, D.E. Substrate specificity of CTP:phosphocholine cytidylyltransferase (1991), Biochim. BIophys. Acta, 1086, 335-339.
Organisms: Rattus norvegicus
Substrates and products: CTP + choline phosphate -> diphosphate + CDPcholine; CTP + ethanolamine phosphate -> diphosphate + CDPethanolamine; CTP + phosphodimethylethanolamine -> diphosphate + CDPdimethylethanolamine; CTP + phosphomonomethylethanolamine -> diphosphate + CDPmethylethanolamine
Inhibitors (-): phosphodimethylethanolamine (competitive to phosphocholine); Phosphoethanolamine (competitive to phosphocholine); phosphomonomethylethanolamine (competitive to phosphocholine)
Ki: 1 mM for phosphodimethylethanolamine (pH 7, 37°C); 7.8 mM for phosphomonomethylethanolamine (pH 7, 37°C); 16.7 mM for Phosphoethanolamine (pH 7, 37°C)
KM: 0.17 mM for phosphocholine (pH 7, 37°C); 4 mM for phosphodimethylethanolamine (pH 7, 37°C); 6.9 mM for phosphomonomethylethanolamine (pH 7, 37°C); 69.4 mM for Phosphoethanolamine (pH 7, 37°C)
Specific activity: 0.35 µmol/min/mg (with phosphoethanolamine as substrate); 3.45 µmol/min/mg (with phosphomonomethylethanolamine as substrate); 10.7 µmol/min/mg (with phosphocholine as substrate); 16.12 µmol/min/mg (with phosphodimethylethanolamine as substrate)
Source tissue: liver

Pelech, S.L.; Jetha, F.; Vance, D.E. Trifluoperazine and other anaesthetics inhibit rat liver CTP: phosphocholine cytidylyltransferase (1983), FEBS Lett., 158, 89-92.
Organisms: Rattus norvegicus
Natural substrates and products: CTP + choline phosphate -> diphosphate + CDPcholine (catalyzes a major rate-limiting step in the biosynthesis of phosphocholine); active form of enzyme on the ER, enzyme in cytosol appears to be latent
Substrates and products: CTP + choline phosphate -> diphosphate + CDPcholine
Inhibitors (-): chlorpromazine (5fold inhibition of microsomal enzyme at 0.025 mM, 50% inhibition at 0.75mM, addition of saturating amounts of rat liver phospholipid reverses inhibition, no inhibition of hepatocytes at 0.02 mM); Dibucaine (28% inhibition at 0.05 mM); no inhibition by lidocaine or procaine; propanolol (28% inhibition at 0.05 mM); Tetracaine (50% inhibition at 0.05 mM); Trifluoperazine (5fold inhibition of microsomal enzyme at 0.025 mM, 50% inhibition at 0.75mM, addition of saturating amounts of rat liver phospholipid reverses inhibition, no inhibition of hepatocytes at 0.02 mM)
Localisation: cytosol
Source tissue: liver

Mansbach II, C.M.; Arnold, A. CTP:phosphocholine cytidylyltransferase in intestinal mucosa (1986), Biochim. Biophys. Acta, 875, 516-524.
Organisms: Rattus norvegicus
Natural substrates and products: CTP + choline phosphate -> diphosphate + CDPcholine (catalyzes a major rate-limiting step in the biosynthesis of phosphocholine)
Substrates and products: CTP + choline phosphate -> diphosphate + CDPcholine
Inhibitors (-): chlorpromazine (inhibition of liver enzyme, no inhibition of gut enzyme at 0.08 mM); no inhibition by propanolol and tetracaine
Localisation: cytosol
Source tissue: intestinal mucosa (contains only L-form)
Temperature optimum: 37 °C (assay at)

Awasthi, S.; Vivekananda, J.; Awasthi, V.; Smith, D.; King, R.J. CTP:phosphocholine cytidylyltransferase inhibition by ceramide via PKC-a, p38 MAPK, cPLA2, and 5-lipoxygenase (2001), Am. J. Physiol., 281, L108-L118.
Organisms: Homo sapiens
Substrates and products: CTP + choline phosphate -> diphosphate + CDPcholine
Inhibitors (-): C2 ceramide; lysophosphatidylcholine (generated as a consequence of the activation of cytosolic phospholipase A2 by protein kinase C-alpha and p38 mitogen-activated protein kinase); Tumor necrosis factor alpha
Source tissue: NCI-H441 cell (adult human adenocarcinoma cell)

Boggs, K.P.; Rock, C.O.; Jackowski, S. Lysophosphatidylcholine and 1-O-octadecyl-2-O-methyl-rac-glycero-3-phosphocholine inhibit the CDP-choline pathway of phosphatidylcholine synthesis at the CTP:phosphocholine cytidylyltransferase step (1995), J. Biol. Chem., 270, 7757-7764.
Organisms: Mus musculus
Substrates and products: CTP + choline phosphate -> diphosphate + CDPcholine
Inhibitors (-): 1-O-octadecyl-2-O-methyl-rac-glycero-3-phosphatidylcholine (ET-18-OCH3, non-hydrolyzable lysophosphatidylcholine analog, competitive with respect to the lipid activator); lysophosphatidylcholine (competitive with respect to the lipid activator, 50% inhibition at 0.025 mM in the presence of phosphatidylcholine/oleic acid)
Source tissue: macrophage (BAC1.2F5 cell line, SCF-1-dependent clone derived from the BAC1 line which originated from transfection of splenic adherent cells with SV40)

Campbell, H.A.; Kent, C. The CTP:phosphocholine cytidylyltransferase encoded by the licC gene of Streptococcus pneumoniae: cloning, expression, purification, and characterization (2001), Biochim. Biophys. Acta, 1534, 85-95.
Organisms: Streptococcus pneumoniae
Protein: Q93MI4
Substrates and products: CTP + choline phosphate -> diphosphate + CDPcholine (highly specific for CTP or dCTP)
Inhibitors (-): Ca2+ (50% inhibition of recombinant enzyme at 0.32 mM, 50% inhibition of native enzyme at 0.27 mM); Mg2+ (inhibitory above 20 mM)
KM: 0.39 mM for phosphocholine (pH 8, 37°C); 0.89 mM for CTP (pH 8, 37°C)
kcat: 17.5 s-1 for phosphocholine (pH 8, 37°C)
Specific activity: 37 µmol/min/mg
Storage: -20°C, stable for at least 8 months in 70% ammonium sulfate
Purification: homogeneity

Carter, J.M.; Waite, K.A.; Campenot, R.B.; Vance, J.E.; Vance, D.E. Enhanced expression and activation of CTP:phosphocholine cytidylyltransferase b2 during neurite outgrowth (2003), J. Biol. Chem., 278, 44988-44994.
Organisms: Rattus norvegicus
Natural substrates and products: CTP + choline phosphate -> diphosphate + CDPcholine (beta2 isoform specifically up-regulated during neuronal differentiation to increase phosphatidyl choline biosynthesis for growing neuritis)
Substrates and products: CTP + choline phosphate -> diphosphate + CDPcholine
Localisation: cytosol; membrane
Source tissue: PC-12 cell (phaeochromocytoma cell)

Cornell, R.B.; Kalmar, G.B.; Kay, R.J.; Johnson, M.A.; Sanghera, J.S.; Pelech, S.L. Functions of the C-terminal domain of CTP:phosphocholine cytidylyltransferase. Effects of C-terminal deletions on enzyme activity, intracellular localization and phosphorylation potential (1995), Biochem. J., 310, 699-708.
Organisms: Rattus norvegicus
Substrates and products: CTP + choline phosphate -> diphosphate + CDPcholine
Localisation: cytosol; membrane; microsome
Source tissue: liver
Post-translational modification: phosphoprotein (phosphorylation is restricted to the C-terminal 52 amino acids and occurs on multiple sites, 0.2 mol phosphate per mol enzyme)
Variants: H89A; H89G; H89N; H89Q; H92A; H92G; H92N; H92Q; deletion of 55 C-terminal amino acids has no effect on enzyme activity, deletion of 139 C-terminal amino acids results in 90% decrease of enzyme activity
Molecular weight: 41700 Da (SDS-PAGE)

Drobnies, A.E.; Van der Ende, B.; Thewalt, J.L.; Cornell, R.B. CTP:phosphocholine cytidylyltransferase activation by oxidized phosphatidylcholines correlates with a decrease in lipid prder: A 2H NMR analysis (1999), Biochemistry, 38, 15606-15614.
Organisms: Rattus norvegicus
Substrates and products: CTP + choline phosphate -> diphosphate + CDPcholine
Inhibitors (-): sphingomyelin (causes inhibition when present in multilamellar vesicles)

Friesen, J.A.; Campbell, H.A.; Kent, C. Enzymic and cellular characterization of a catalytic fragment of CTP:phosphocholine cytidylyltransferase a (1999), J. Biol. Chem., 274, 13384-13389.
Organisms: Rattus norvegicus
Natural substrates and products: CTP + choline phosphate -> diphosphate + CDPcholine (membrane binding segment has important role in cellular lipid metabolism)
Substrates and products: CTP + choline phosphate -> diphosphate + CDPcholine
KM: 0.65 mM for phosphocholine (wild-type, presence of lipid); 0.9 mM for phosphocholine (CCTalpha236 mutant, absence of lipid); 0.97 mM for phosphocholine (CCTalpha236 mutant, presence of lipid); 1.05 mM for phosphocholine (wild-type, absence of lipid); 1.29 mM for CTP (wild-type, presence of lipid); 1.69 mM for CTP (wild-type, absence of lipid); 3.15 mM for CTP (CCTalpha236 mutant, absence of lipid); 4.47 mM for CTP (CCTalpha236 mutant, presence of lipid)
kcat: 0.21 s-1 for phosphocholine (wild-type, absence of lipid); 11.1 s-1 for phosphocholine (CCTalpha236 mutant, presence of lipid); 12.6 s-1 for phosphocholine (CCTalpha236 mutant, absence of lipid); 17.7 s-1 for phosphocholine (wild-type, presence of lipid)
Source tissue: liver
Variants: deletion mutant which is truncated after residue 236, called CCTalpha236, independent of lipids, 50fold increase in activity
Subunits: dimer (homodimer, CCTalpha236)
Molecular weight: 50300 Da (gel filtration)
Cloning: deletion mutant which is truncated after residue 236, called CCTalpha236
Purification: deletion mutant which is truncated after residue 236, called CCTalpha236

Friesen, J.A.; Liu, M.F.; Kent, C. Cloning and characterization of a lipid-activated CTP:phosphocholine cytidylyltransferase from Caenorhabditis elegans: identification of a 21-residue segment critical for lipid activation (2001), Biochim. Biophys. Acta, 1533, 86-98.
Organisms: Caenorhabditis elegans
Substrates and products: CTP + choline phosphate -> diphosphate + CDPcholine
Specific activity: 11 µmol/min/mg
Variants: mutants truncated after amino acids 225 or 245 are active in the absence of lipids and not further activated in the presence of lipids, mutants truncated after amino acids 226, 281 or 319 are activated by lipid similar to wild-type enzyme
Cloning: wild-type and truncated forms
Purification: wild-type and truncated forms

Friesen, J.A.; Seo Park, Y.; Kent, C. Purification and kinetic characterization of CTP:phosphocholine cytidylyltransferase from Saccharomyces cerevisiae (2001), Protein Expr. Purif., 21, 141-148.
Organisms: Saccharomyces cerevisiae
Substrates and products: CTP + choline phosphate -> diphosphate + CDPcholine
KM: 0.8 mM for phosphocholine (presence of lipid); 0.81 mM for CTP (absence of lipid); 1.18 mM for phosphocholine (absence of lipid); 1.42 mM for CTP (presence of lipid)
kcat: 1.51 s-1 for phosphocholine (absence of lipid); 31.3 s-1 for phosphocholine (presence of lipid)
Specific activity: 196 µmol/min/mg
Variants: Y192H (mutant can not be expressed in Escherichia coli)
Molecular weight: 49400 Da (calculated from amino acid sequence); 60000 Da (SDS-PAGE)

Helmink, B.A.; Braker, J.D.; Kent, C.; Friesen, J.A. Identification of lysine 122 and arginine 196 as important functional residues of rat CTP:phosphocholine cytidylyltransferase a (2003), Biochemistry, 42, 5043-5051.
Organisms: Rattus norvegicus
Reaction and mechanism: CTP + phosphocholine = diphosphate + CDP-choline (catalytic mechanism)
Substrates and products: CTP + choline phosphate -> diphosphate + CDPcholine
KM: 0.45 mM for phosphocholine (wild-type, pH 7, 37°C); 1.54 mM for CTP (wild-type, pH 7, 37°C); 2.09 mM for CTP (K122A mutant, pH 7, 37°C); 2.35 mM for phosphocholine (R196K mutant, pH 7, 37°C); 4.78 mM for CTP (K122R mutant, pH 7, 37°C); 35.7 mM for CTP (R196K mutant, pH 7, 37°C); 36 mM for phosphocholine (K122R mutant, pH 7, 37°C); 212 mM for phosphocholine (K122A mutant, pH 7, 37°C)
Variants: K122A (decreased Vmax); K122R (decreased Vmax); R196K (decreased Vmax, 5fold increased Km for phosphorylcholine, 23fold increased Km for CTP)

Lykidis, A.; Baburina, I.; Jackowski, S. Distribution of CTP:phosphocholine cytidylyltransferase (CCT) isoforms. Identification of a new CCTb splice variant (1999), J. Biol. Chem., 274, 26992-27001.
Organisms: Homo sapiens
Substrates and products: CTP + choline phosphate -> diphosphate + CDPcholine
Localisation: endoplasmic reticulum (isoforms CCTbeta1, CCTbeta2 and CCT alpha); nucleus (isoform CCTalpha)
Source tissue: brain; HeLa cell; liver; lung (fetal and adult lung); placenta
Post-translational modification: phosphoprotein
Variants: M27A (mutation in isoform CCTbeta1)
Cloning: CCTbeta2 isoform

Ridsdale, R.; Tseu, I.; Wang, J.; Post, M. CTP:phosphocholine cytidylyltransferase a is a cytosolic protein in pulmonary epithelial cells and tissues (2001), J. Biol. Chem., 276, 49148-49155.
Organisms: Mus musculus, Rattus norvegicus
Substrates and products: CTP + choline phosphate -> diphosphate + CDPcholine [Mus musculus, Rattus norvegicus]
Localisation: cytoplasm [Mus musculus, Rattus norvegicus]; endoplasmic reticulum [Rattus norvegicus]; no localization in mitochondria [Mus musculus]; nucleus [Mus musculus]
Source tissue: alveolar cell (type II cell) [Rattus norvegicus]; epithelial cell [Mus musculus, Rattus norvegicus]; lung [Mus musculus, Rattus norvegicus]
Cloning: expressed in A-549 cells [Rattus norvegicus]

Rock, C.O.; Heath, R.J.; Park, H.W.; Jackowski, S. The licC gene of Streptococcus pneumoniae encodes a CTP:phosphocholine cytidylyltransferase (2001), J. Bacteriol., 183, 4927-4931.
Organisms: Streptococcus pneumoniae
Natural substrates and products: CTP + choline phosphate -> diphosphate + CDPcholine (plays a role in the biosynthesis of the phosphocholine-derivatized cell wall constituents that are critical for cell separation and pathogenesis)
Substrates and products: CTP + choline phosphate -> diphosphate + CDPcholine (ATP can replace CTP with less efficiency); CTP + ethanolamine phosphate -> diphosphate + CDPethanolamine (poor substrate)
KM: 0.083 mM for phosphocholine (pH 7, 37°C); 0.133 mM for CTP (pH 7, 37°C); 1.43 mM for Phosphoethanolamine (pH 7, 37°C)
Specific activity: 2.5 µmol/min/mg
Subunits: monomer (1 * 30000, SDS-PAGE)
Molecular weight: 30000 Da (SDS-PAGE, gel filtration)
Storage: -20°C stable for several months in 50% glycerol/20 mM Tris pH 7.5

Taneva, S.; Johnson, J.E.; Cornell, R.B. Lipid-induced conformational switch in the membrane binding domain of CTP:phosphocholine cytidylyltransferase: A circular dichroism study (2003), Biochemistry, 42, 11768-11776.
Organisms: Rattus norvegicus
Substrates and products: CTP + choline phosphate -> diphosphate + CDPcholine
Cloning: wild-type and truncated form
Purification: wild-type and truncated form